The relevance of the vitamin D endocrine system (VDES) for tumorigenesis, prevention, and treatment of non-melanoma skin cancer (NMSC)
The relevance of the vitamin D endocrine system (VDES) for tumorigenesis, prevention, and treatment of non-melanoma skin cancer (NMSC). Jörg Reichrath, et al. Dermatoendocrinol. 2013 Jan 1;5(1):38-50. PMC3897597, F2

Figure 2. Schematic illustration of the theory suggesting that Ptch regulates Smo by removing oxysterols. Activation of the Hedgehog (Hh)-signaling pathway due to deficiency in the Hh receptor Patched1 (Ptch) is the crucial molecular defect that causes the formation of BCCs in human skin. Ptch1 possesses a sterol sensing domain (SSD), which is important for suppression of the activity of Smoothened (Smo), the signal transduction partner of Ptch. A current theory suggests that Ptch regulates Smo by removing oxysterols from Smo. Ptch acts like a sterol pump and removes oxysterols that have been created by 7-dehydrocholesterol reductase. Upon binding of a Hh protein or a mutation in the SSD of Ptch the pump is turned off allowing oxysterols to accumulate around Smo. This accumulation of sterols allows Smo to become active via GLI signaling or to remain on the cell membrane for a longer period of time.
